A drug group

This drug group is Emavusertib.
KEGG drug group DG03236

Members
D12411  Emavusertib (USAN/INN)
D12412  Emavusertib hydrochloride (USAN)
D12532  Emavusertib mesylate (USAN)
D12533  Emavusertib maleate (USAN)
D12538  Emavusertib phosphate (USAN)
D12539  emavusertib tosylate (USAN)
